beta-D-mannopyranose 6-phosphate (cpd32192) in ModelSEED biochemistry

formula C6H11O9P, charge -2, mass 258.121; SMILES O=P([O-])([O-])OC[C@H]1O[C@@H](O)[C@@H](O)[C@@H](O)[C@@H]1O; InChIKey NBSCHQHZLSJFNQ-RWOPYEJCSA-L

Synonyms: beta-D-mannose-6-P

MetaCyc CPD-15711

Formed in:
- H+ [inside] + beta-D-Mannose [outside] + PTSH-PHOSPHORYLATED [inside] <=> Protein-Histidines [inside] + beta-D-mannopyranose 6-phosphate [inside] (rxn40943, EC 2.7.1.191)
- D-mannose-6-phosphate <=> beta-D-mannopyranose 6-phosphate (rxn46570)